Automatic matches of the figure's words to Homo sapiens gene names (unchecked): ERBB2, RAF1, H1-2, AR
Automatic matches of the figure's words to Mus musculus gene names (unchecked): Raf1, H12, Ar

Caption: Molecular inhibitory mechanism of cPAP to block proliferation and survival of prostate cells. When human ErbB-2 receptor (HER-2) is activated by hyperphosphorylation, it transduces signaling for two pathways: RAF1/MAPK/ERK pathway and PI3K/Akt/AR pathway. Blocking of these two pathways by prostatic acid phosphatase (PAP) can lead to inhibition of cell proliferation and survival. Functionally important residues for PAP activity together with critical active sites (H12 & D258) are indicated. AR: androgen receptor.
Paper: Emerging Roles of Human Prostatic Acid Phosphatase. Hoon Young Kong, et al. Biomol Ther (Seoul). 2013 Jan;21(1):10-20. PMC3762301, F3
Pathway figure: Molecular inhibitory mechanism of cPAP to block proliferation and survival of prostate cells
